Dihydrozeatin riboside monophosphate (cpd15149) in ModelSEED biochemistry

formula C15H22N5O8P, charge -2, mass 432.0; SMILES CC(CO)CCNc1ncnc2c1ncn2[C@@H]1O[C@H](COP(=O)([O-])[O-])[C@@H](O)[C@H]1O; InChIKey PHZVBJISZSHIRV-YXYADJKSSA-L

KEGG C16445

Formed in:
- H+ + trans-Zeatin riboside monoiphosphate <=> Dihydrozeatin riboside monophosphate (rxn07854)
- 2 H+ + trans-Zeatin riboside monophosphate <=> Dihydrozeatin riboside monophosphate (rxn11695)
Consumed in:
- H2O + Dihydrozeatin riboside monophosphate => Phosphate + Dihydrozeatin riboside (rxn07860)